Amphotericin B biosynthetic gene cluster (DoBISCUIT)

Organism: Streptomyces nodosus; strain ATCC 14899 (=NBRC 12895)

Genes, in cluster order
- amphG (Amph_00010, AF357202 1824-4, -): putative ABC transporter ATP-binding/permease protein. 4.3 transport
- amphH (Amph_00020, AF357202 3628-1805, -): putative ABC transporter ATP-binding/permease protein. 4.3 transport
  note: possible amphotericin export protein
  PMID 11451671: Amphotericin biosynthesis in Streptomyces nodosus: deductions from analysis of polyketide synthase and late genes. (Chem Biol. , 2001) Curator's comment: Amphotericin生合成gene clusterの報告。 amphH: ABC transporter AmphG and AmphHはheterodimerを形成してAmphotericinを排出する可能性あり。 またはひとつがself-resistanceの役割をしうる。 Related Reference ACC Q9L4X5 NITE Nysta_00030 PmId PMID 16251298: Nystatin biosynthesis and transport: nysH and nysG genes encoding a putative ABC transporter system in Streptomyces noursei ATCC 11455 are required for efficient conversion of 10-deoxynystatin to nystatin. (Antimicrob Agents Chemother. , 2005) Curator's comment: 3rd(Q9L4X5) 76%, 0.0 Streptomyces noursei_nysH [Nysta_00030]ABC transporter nysG, nysHを不活化してもnystatinは細胞外へ運ばれるので、他にも代替的なtransporterがあるようだ。不活化すると10- deoxynystatinの産生量が増えるので、C-10 hydroxylation(NysL)の効率に関係がある。ATPase inhibitor sodium o-vanadateを使った実験で産生量が減少する。domainについても検討し、明らかにtype III ABC transportersに属するといっている。
- amphDIII gmd (Amph_00030, AF357202 3840-4874, +): putative GDP-mannose 4,6-dehydratase putative GDP-D-mannose dehydratase. mycosamine; 2.3 modification addition of sugar moiety; EC 4.2.1.47
  note: mycosamine biosynthesis protein
  PMID 11451671: Amphotericin biosynthesis in Streptomyces nodosus: deductions from analysis of polyketide synthase and late genes. (Chem Biol. , 2001) PMID 14700629: Biosynthesis of deoxyamphotericins and deoxyamphoteronolides by engineered strains of Streptomyces nodosus. (Chem Biol. , 2003) Curator's comment: [PMID: 11451671](2001) Amphotericin生合成gene clusterの報告。 amphDIII: GDP-mannose-4,6-DH -- [PMID:14700629](2003) mycosamine生合成に関連したGDP-D-mannose 4,6-dehydrataseをコードするamphDIII geneのmutantは、8-deoxyamphoteronolides A and Bを産生。よってmycosamineによるglycosylationはC-8 hydroxylationより前に、環外carboxyl基形成はこれら2つの修飾より前に起こる。 Related Reference ACC Q9L4X4 NITE Nysta_00040 PmId PMID 17905880: Analysis of the mycosamine biosynthesis and attachment genes in the nystatin biosynthetic gene cluster of Streptomyces noursei ATCC 11455. (Appl Environ Microbiol. , 2007) Curator's comment: 2nd(Q9L4X4) 89%, 0.0 Streptomyces noursei_nysDIII [Nysta_00040]GDP-mannose 4,6-dehydratase(EC 4.2.1.47) NysDIIIがGDP-mannose→GDP-4-keto-6-deoxy-D-mannoseへ変換することを反応産物のHPLCで確認している。 GDP-4-keto-6-deoxy-D-mannose→GDP-3-keto-6-deoxy-D-mannoseへの異性化は自発的であると提唱されている。
- amphI (Amph_00040, AF357202 5042-33574, +): polyketide synthase. 1.1 PKS
  note: polyketide synthase multienzyme polypeptide housing extension modules 9, 10, 11, 12, 13, and 14
  modules and substrates: 9 malonyl-CoA; 10 malonyl-CoA; 11 methylmalonyl-CoA; 12 malonyl-CoA; 13 malonyl-CoA; 14 malonyl-CoA
  domain order (lower case is inactive): KS - AT - DH - KR - ACP - KS - AT - KR - ACP - KS - AT - KR - ACP - KS - AT - KR - ACP - KS - AT - kr - ACP - KS - AT - KR - ACP
  PMID 11451671: Amphotericin biosynthesis in Streptomyces nodosus: deductions from analysis of polyketide synthase and late genes. (Chem Biol. , 2001) Curator's comment: Amphotericin生合成gene clusterの報告。 amphI: PKS protein, modules 9-14 NysI proteinに似ている。 Module 11はmethylmalonatespecific AT domainを持つ。 Module 13はinactive KR domainを持つ。 amphI部分でのPKS gene破壊でamphotericin B非産生。
- amphJ (Amph_00050, AF357202 33584-50518, +): polyketide synthase. 1.1 PKS
  note: polyketide synthase multienzyme polypeptide housing extension modules 15, 16, and 17
  modules and substrates: 15 malonyl-CoA; 16 malonyl-CoA; 17 malonyl-CoA
  domain order (lower case is inactive): KS - AT - dh - KR - ACP - KS - AT - DH - ER - KR - ACP - KS - AT - dh - KR - ACP
  PMID 11451671: Amphotericin biosynthesis in Streptomyces nodosus: deductions from analysis of polyketide synthase and late genes. (Chem Biol. , 2001) Curator's comment: Amphotericin生合成gene clusterの報告。 amphJ: PKS protein, modules 15-17 polyketide構造からはDH15 and DH17は不要。 でもDH15はactive DH domainのmotif保存あり。 DH17はacitve siteでの置換があり、明らかにinactive.
- amphK (Amph_00060, AF357202 50571-56675, +): polyketide synthase. 1.1 PKS
  note: polyketide synthase multienzyme polypeptide housing extension modules 18 and thioesterase
  modules and substrates: 18 malonyl-CoA
  domain order (lower case is inactive): KS - AT - dh - KR - ACP - TE
  PMID 11451671: Amphotericin biosynthesis in Streptomyces nodosus: deductions from analysis of polyketide synthase and late genes. (Chem Biol. , 2001) Curator's comment: Amphotericin生合成gene clusterの報告。 amphK: PKS protein, module 18-TE Module 18のDH domainは明らかにnon-functional.
- amphL (Amph_00070, AF357202 56829-58019, +): cytochrome P450. C-8 hydroxylate; 3.3 modification reduction
  note: probably hydroxylates amphotericin precursor at C8
  PMID 11451671: Amphotericin biosynthesis in Streptomyces nodosus: deductions from analysis of polyketide synthase and late genes. (Chem Biol. , 2001) PMID 14700629: Biosynthesis of deoxyamphotericins and deoxyamphoteronolides by engineered strains of Streptomyces nodosus. (Chem Biol. , 2003) Curator's comment: [PMID: 11451671](2001) Amphotericin生合成gene clusterの報告。 amphL: Cytochrome P450 monooxygenase たぶんmacrolactone ringsのC-8でのhydroxylateを担う。 -- [PMID:14700629](2003) amphL cytochrome P450の不活化で8-deoxyamphotericins A and B産生。 これら化合物には抗真菌活性が保持されている。
- ORF1 (Amph_00080, AF357202 58139-58648, +): hypothetical protein. 5.4 hypothetical protein
  PMID 11451671: Amphotericin biosynthesis in Streptomyces nodosus: deductions from analysis of polyketide synthase and late genes. (Chem Biol. , 2001) Curator's comment: Amphotericin生合成gene clusterの報告。 ORF1: Hypothetical protein
- ORF2 (Amph_00090, AF357202 59610-58756, -): putative aminodeoxychorismate lyase putative 4-amino-4-deoxychorismate lyase. 5.1 general function; EC 4.1.3.38
  PMID 11451671: Amphotericin biosynthesis in Streptomyces nodosus: deductions from analysis of polyketide synthase and late genes. (Chem Biol. , 2001) Curator's comment: Amphotericin生合成gene clusterの報告。 ORF2: Hypothetical protein Related Reference ACC Q6W5R4 NITE FR008_00020 PmId PMID 19389784: Functional characterization of the first two actinomycete 4-amino-4-deoxychorismate lyase genes. (Microbiology. , 2009) Curator's comment: 50th(Q6W5R4) 38%, 5e-33 Streptomyces sp. FR-008_pabC [FR008_00020]aminodeoxychorismate lyase pabC-1(=pabC)の不活化でFR-008産生はwildの20%まで減少。 pabC-1はE.coli pabC mutantを相補できる。 同じ株からpabC-2も同定され(FR-008 cluster外のようだ)、 不活化でFR-008産生をwildの57%まで減少。E.coli pabC mutant相補可能。 pabC-1/pabC-2 double mutantはFR-008産生をwildの4%しか保持せず。 in vitroでの個々の活性を測定。どちらも機能的なaminodeoxychorismate(ADC) lyasesであった。 pabC-1/pabC-2どちらも一次代謝、二次代謝の両方に関与するADC lyasesである。 --- この論文で述べられているADC lyaseに必須であるとされているconserved residues 3つはAmphORF2でも保存されている。
- ORF3 (Amph_00100, AF357202 59869-61470, +): hypothetical protein. 5.4 hypothetical protein
  PMID 11451671: Amphotericin biosynthesis in Streptomyces nodosus: deductions from analysis of polyketide synthase and late genes. (Chem Biol. , 2001) Curator's comment: Amphotericin生合成gene clusterの報告。 ORF3: Hypothetical protein
- amphM (Amph_00110, AF357202 61995-61798, -): putative ferredoxin. 4.5 electron carrier
  PMID 11451671: Amphotericin biosynthesis in Streptomyces nodosus: deductions from analysis of polyketide synthase and late genes. (Chem Biol. , 2001) Curator's comment: Amphotericin生合成gene clusterの報告。 amphM: Ferredoxin Related Reference ACC P18324 PmId PMID 1846297: Ferredoxins from two sulfonylurea herbicide monooxygenase systems in Streptomyces griseolus. (Biochemistry. , 1991) Curator's comment: 13th(P18324) 55%, 3e-09 Streptomyces griseolus_suaB Ferredoxin-1 metal-ion binding site保存あり sulfonylurea herbicideが誘発されたStreptomyces griseolusの可溶性タンパク質フラクションより、Fd-1 と Fd-2の二種類のフェレドキシンを精製し、どちらも、aerobic mixture of NADPH、spinach ferredoxin:NADP oxidoreductase、精製したcytochrome P-450SU1とherbicide基質にsulfonylurea monooxygenase活性を復元できることが示されている。また、cytochromes P-450, P-450SU1 (CYP105A1) と P-450SU2 (CYP105B1)は、それぞれFd-1 と Fd-2の近傍に位置していることが示されている。
- amphN (Amph_00120, AF357202 63250-62051, -): cytochrome P450. C-16 carboxy group formation; 3.3 modification reduction
  note: probably oxidises C-41 methyl branch in amphotericin precursor
  PMID 11451671: Amphotericin biosynthesis in Streptomyces nodosus: deductions from analysis of polyketide synthase and late genes. (Chem Biol. , 2001) PMID 16079135: Biosynthesis of amphotericin derivatives lacking exocyclic carboxyl groups. (J Biol Chem. , 2005) Curator's comment: [PMID:11451671](2001) Amphotericin生合成gene clusterの報告。 amphN: Cytochrome P450 monooxygenase C-41 methyl分枝→carboxyl基形成に関与しそう。 amphN破壊mutant作成を試みているがうまくいっていない。 -- [PMID:16079135](2005) amphN cytochrome P450 gene deletion mutantは、C-16環外carboxyl基がmethyl基で置換されているAmphotericin類似体を産生。この化合物は抗真菌活性を保持しているが、溶血作用は減少。
- amphDII (Amph_00130, AF357202 64308-63250, -): GDP-3-keto-6-deoxy-D-mannose C-3 aminotransferase. mycosamine; 2.3 modification addition of sugar moiety; EC 2.6.1.-
  note: probable mycosamine biosynthesis protein
  PMID 11451671: Amphotericin biosynthesis in Streptomyces nodosus: deductions from analysis of polyketide synthase and late genes. (Chem Biol. , 2001) PMID 16079135: Biosynthesis of amphotericin derivatives lacking exocyclic carboxyl groups. (J Biol Chem. , 2005) Curator's comment: [PMID:11451671](2001) Amphotericin生合成gene clusterの報告。 amphDII: Sugar aminotransferase -- [PMID:16079135](2005) cluster Eviと同じ人たち。 amphDII geneがStreptomyces nodosusで削除されると、amphotericin aglyconeにC3でamino基を持たない(代わりにOH基を持つ)neutral deoxyhexoseの付着を招いた。
- amphDI (Amph_00140, AF357202 65775-64324, -): GDP-mycosamine glycosyltransferase. mycosamine; 2.3 modification addition of sugar moiety
  note: probably glycosylates amphotericin aglycone with mycosamine
  PMID 11451671: Amphotericin biosynthesis in Streptomyces nodosus: deductions from analysis of polyketide synthase and late genes. (Chem Biol. , 2001) PMID 18798210: The in vitro characterization of polyene glycosyltransferases AmphDI and NysDI. (Chembiochem. , 2008) PMID 20189107: Redesign of polyene macrolide glycosylation: engineered biosynthesis of 19-(O)-perosaminyl-amphoteronolide B. (Chem Biol. , 2010) PMID 23324745: In vivo investigation of the substrate recognition capability and activity affecting amino acid residues of glycosyltransferase FscMI in the biosynthesis of candicidin. (Mol Biosyst. , 2013) Curator's comment: [PMID: 11451671](2001) Amphotericin生合成gene clusterの報告。 amphDI: Glycosyl transferase --- [PMID: 18798210](2008) polyene glycosyltransferases AmphDI and NysDIの過剰発現、精製、in vitro characterization. --- [PMID: 20189107](2010) S. aminophilusはpolyeneの糖としては珍しいperosamineを含むperimycinを産生する。 S. aminophilus perDII perosamine synthaseをS. nodosus ΔamphDII mutantに導入すると19-O-perosaminyl-amphoteronolide Bが得られたが、その収量はとても少なかった。 これはAmphDI の糖基質特異性に関連すると考えられたことから、AmphDI のputative 8-deoxyamphoteronolide-binding N-terminal domainが、PerDI のputative GDP-perosamine-binding C-terminal domainと融合されたhybrid GTsが構築された。hybrid GTsがperDII と共にΔamphDII mutantで発現されると、19-O-perosaminyl-amphoteronolide Bが効率的に産生された。 --- [PMID: 23324745](2013) abstract: putative glycosyltransferase(GT)をコードするfscMI のmutant株で、amphDI, nysDI, pimKなどの相同なGT genesは、candicidin aglycone → candicidin/FR-008-III への変換を触媒できる。 また、
- amphA (Amph_00150, AF357202 66081-70319, +): polyketide synthase. 1.1 PKS
  note: polyketide synthase multienzyme polypeptide housing loading module
  modules and substrates: 0 acetyl-CoA
  domain order (lower case is inactive): KS - AT - dh - ACP
  PMID 11451671: Amphotericin biosynthesis in Streptomyces nodosus: deductions from analysis of polyketide synthase and late genes. (Chem Biol. , 2001) Curator's comment: Amphotericin生合成gene clusterの報告。 amphA: PKS protein, loading module LMのdomain構造はKS(S)-AT-DH-ACP. KS domainのactive siteはcysteine→serineに置換されている。 acetyl starter unitsを生成するため、KS(S) domainがmalonyl-ACP decarboxylaseとして働くかもしれない。
- amphB (Amph_00160, AF357202 70366-79938, +): polyketide synthase. 1.1 PKS
  note: polyketide synthase multienzyme polypeptide housing extension modules 1 and 2
  modules and substrates: 1 methylmalonyl-CoA; 2 methylmalonyl-CoA; not conserved YASHS(S->G)
  domain order (lower case is inactive): KS - AT - KR - ACP - KS - AT - KR - ACP
  PMID 11451671: Amphotericin biosynthesis in Streptomyces nodosus: deductions from analysis of polyketide synthase and late genes. (Chem Biol. , 2001) PMID 20696392: Structural and functional analysis of A-type ketoreductases from the amphotericin modular polyketide synthase. (Structure. , 2010) PMID 25835227: Molecular dynamics studies of modular polyketide synthase ketoreductase stereospecificity. (Biochemistry. , 2015) PMID 26568113: Substrate structure-activity relationships guide rational engineering of modular polyketide synthase ketoreductases. (Chem Commun (Camb). , 2016) PMID 26976746: Alteration of Polyketide Stereochemistry from anti to syn by a Ketoreductase Domain Exchange in a Type I Modular Polyketide Synthase Subunit. (Biochemistry. , 2016) Curator's comment: [PMID:11451671](2001) Amphotericin生合成gene clusterの報告。 amphB: PKS protein, modules 1 and 2 --- [PMID:20696392](2010) A-type KR(保存されたtryptophanを持ち''S''立体化学のbeta-hydroxyl基をもたらす)であり、C-35で''S''立体化学のbeta-OH基、C-34で''R''立体化学のmethyl基の形成を触媒するAmpKR2の構造解析。 また、2R, 3S配置をもたらすA1-type AmpKR2と 2S, 3S配置をもたらすA2-type AmpKR1のmutantsで(2RS)-methyl-3-oxopentanoate-SNACを反応させ、触媒と立体調節に関する残基Q/Hを明らかにした。 AmpKR2について続報あり→[PMID: 25835227](2015)、[PMID: 26568113](2016) --- [PMID: 26976746](2016) ドナーKR domainとしてAmp KR1, KR2を使用。
- amphC (Amph_00170, AF357202 79956-112709, +): polyketide synthase. 1.1 PKS

PKS Type: TypeI modular
Starter Unit: malonyl-CoA
Chain Length: 19
Sugar Unit: mycosamine
Classification: Polyene Macrolide
Activity: Antifungal
Composition: C47H73NO17, Amphotericin B

References
Amphotericin biosynthesis in Streptomyces nodosus: deductions from analysis of polyketide synthase and late genes. Caffrey P, Lynch S, Flood E, Finnan S, Oliynyk M. Chem Biol. 8 (2001) 713-23, PMID 11451671
Biosynthesis of deoxyamphotericins and deoxyamphoteronolides by engineered strains of Streptomyces nodosus. Byrne B, Carmody M, Gibson E, Rawlings B, Caffrey P. Chem Biol. 10 (2003) 1215-24, PMID 14700629
Analysis and manipulation of amphotericin biosynthetic genes by means of modified phage KC515 transduction techniques. Carmody M, Byrne B, Murphy B, Breen C, Lynch S, Flood E, Finnan S, Caffrey P. Gene. 343 (2004) 107-15, PMID 15563836
Biosynthesis of amphotericin derivatives lacking exocyclic carboxyl groups. Carmody M, Murphy B, Byrne B, Power P, Rai D, Rawlings B, Caffrey P. J Biol Chem. 280 (2005) 34420-6, PMID 16079135
The in vitro characterization of polyene glycosyltransferases AmphDI and NysDI. Zhang C, Moretti R, Jiang J, Thorson JS. Chembiochem. 9 (2008) 2506-14, PMID 18798210
Redesign of polyene macrolide glycosylation: engineered biosynthesis of 19-(O)-perosaminyl-amphoteronolide B. Hutchinson E, Murphy B, Dunne T, Breen C, Rawlings B, Caffrey P. Chem Biol. 17 (2010) 174-82, PMID 20189107
Structural and functional analysis of A-type ketoreductases from the amphotericin modular polyketide synthase. Zheng J, Taylor CA, Piasecki SK, Keatinge-Clay AT. Structure. 18 (2010) 913-22, PMID 20696392
In vivo investigation of the substrate recognition capability and activity affecting amino acid residues of glycosyltransferase FscMI in the biosynthesis of candicidin. Lei X, Kong L, Zhang C, Liu Q, Yao F, Zhang W, Deng Z, You D. Mol Biosyst. 9 (2013) 422-30, PMID 23324745
Molecular dynamics studies of modular polyketide synthase ketoreductase stereospecificity. Mugnai ML, Shi Y, Keatinge-Clay AT, Elber R. Biochemistry. 54 (2015) 2346-59, PMID 25835227
Exploiting the genome sequence of Streptomyces nodosus for enhanced antibiotic production. Sweeney P, Murphy CD, Caffrey P. Appl Microbiol Biotechnol. (2015), PMID 26497174
Substrate structure-activity relationships guide rational engineering of modular polyketide synthase ketoreductases. Bailey CB, Pasman ME, Keatinge-Clay AT. Chem Commun (Camb). 52 (2016) 792-5, PMID 26568113
Alteration of Polyketide Stereochemistry from anti to syn by a Ketoreductase Domain Exchange in a Type I Modular Polyketide Synthase Subunit. Eng CH, Yuzawa S, Wang G, Baidoo EE, Katz L, Keasling JD. Biochemistry. 55 (2016) 1677-80, PMID 26976746